EC 5.3.1.4: L-arabinose isomerase (BRENDA) (part 6 of 7)
Reaction: L-arabinose = L-ribulose

Protein in Pseudoalteromonas haloplanktis: ksdD (Q3IG38) [Xu 2016b]
Substrates and products in Pseudoalteromonas haloplanktis: L-arabinose -> L-ribulose [Xu 2016b]; no substrate: D-galactose [Xu 2016b]
Metals and ions in Pseudoalteromonas haloplanktis: Co2+ (1 mM, 4.2fold activation) [Xu 2016b]; Mn2+ (1 mM, 3.4fold activation) [Xu 2016b]
KM in Pseudoalteromonas haloplanktis: 111.7 mM for L-arabinose (pH 7.0, 40°C) [Xu 2016b]
kcat in Pseudoalteromonas haloplanktis: 12.9 s-1 for L-arabinose (pH 7.0, 40°C) [Xu 2016b]
kcat/KM in Pseudoalteromonas haloplanktis: 0.11 mM-1 s-1 for L-arabinose (pH 7.0, 40°C) [Xu 2016b]
Specific activity in Pseudoalteromonas haloplanktis: 5.2 µmol/min/mg (substrate L-arabinose, pH 7.0, 40°C) [Xu 2016b]
Subunits in Pseudoalteromonas haloplanktis: x * 55000, SDS-PAGE, x * 55014, calculated from sequence [Xu 2016b]
pH optimum in Pseudoalteromonas haloplanktis: 8 [Xu 2016b]
pH range in Pseudoalteromonas haloplanktis: 7.5-9 (more than 75% of maximum activity) [Xu 2016b]
Temperature optimum in Pseudoalteromonas haloplanktis: 40 °C [Xu 2016b]
Temperature range in Pseudoalteromonas haloplanktis: 45 °C (94% of maximum activity) [Xu 2016b]; 60 °C (15% of maximum activity) [Xu 2016b]
Thermal stability in Pseudoalteromonas haloplanktis: 30 °C (2 h, 80% residual activity) [Xu 2016b]
Crystal structure in Pseudoalteromonas haloplanktis: homology modeling of structure [Xu 2016b]
Cloning in Pseudoalteromonas haloplanktis: expression in Escherichia coli [Xu 2016b]

Protein in [Clostridium] hylemonae: araA (C0C0X3) [Nguyen 2018]
Substrates and products in [Clostridium] hylemonae: D-galactose -> D-tagatose [Nguyen 2018]; L-arabinose -> L-ribulose [Nguyen 2018]
Metals and ions in [Clostridium] hylemonae: Co2+ (1 mM, 110% of initial activity) [Nguyen 2018]; Mg2+ (1 mM, 120% of initial activity) [Nguyen 2018]; Mn2+ (1 mM, 111% of initial activity) [Nguyen 2018]
Inhibitors (-) in [Clostridium] hylemonae: EDTA (1 mM, complete loss of activity) [Nguyen 2018]
KM in [Clostridium] hylemonae: 7.7 mM for D-galactose (pH 7.5, 35°C) [Nguyen 2018]
kcat in [Clostridium] hylemonae: 28.4 s-1 for D-galactose (pH 7.5, 35°C) [Nguyen 2018]
Specific activity in [Clostridium] hylemonae: 0.44 µmol/min/mg (substrate D-galactose, pH 7.5, 35°C) [Nguyen 2018]
Subunits in [Clostridium] hylemonae: x * 56554, calculated from sequence, x * 57000, SDS-PAGE [Nguyen 2018]
pH optimum in [Clostridium] hylemonae: 7-7.5 [Nguyen 2018]
Temperature optimum in [Clostridium] hylemonae: 50 °C [Nguyen 2018]
Temperature range in [Clostridium] hylemonae: 65 °C (81% residual activity) [Nguyen 2018]; 90 °C (38% residual activity) [Nguyen 2018]
Thermal stability in [Clostridium] hylemonae: 45 °C (150 min, 90% residual activity) [Nguyen 2018]
Cloning in [Clostridium] hylemonae: expression in Escherichia coli as inclusion bodies [Nguyen 2018]

Protein in Mycolicibacterium smegmatis: studied in [Izumori 1978]
Substrates and products in Mycolicibacterium smegmatis: L-arabinose -> L-ribulose [Izumori 1978]
Metals and ions in Mycolicibacterium smegmatis: Co2+ (Mn2+, Mg2+ or Co2+ required) [Izumori 1978]; Mg2+ (Mg2+, Mn2+ or Co2+ required) [Izumori 1978]; Mn2+ (Mn2+, Mg2+ or Co2+ required) [Izumori 1978]
KM in Mycolicibacterium smegmatis: 27 mM for L-arabinose (D-galactose induced enzyme) [Izumori 1978]; 33.3 mM for L-arabinose (L-arabinose induced enzyme) [Izumori 1978]
pH optimum in Mycolicibacterium smegmatis: 7-7.5 [Izumori 1978]
Temperature optimum in Mycolicibacterium smegmatis: 45 °C [Izumori 1978]
pH stability in Mycolicibacterium smegmatis: 7.5-10.5 (2°C, stable for 3 d) [Izumori 1978]
Thermal stability in Mycolicibacterium smegmatis: 45 °C (pH 7.5, stable for 10 min) [Izumori 1978]; 50 °C (pH 7.5, 10 min, 50% loss of activity) [Izumori 1978]; 55 °C (pH 7.5, 10 min, complete loss of activity) [Izumori 1978]

Protein in Salmonella enterica subsp. enterica serovar Typhimurium: studied in [Lin 1985]; araA (P06189) [Kim 2004]
Natural substrates and products in Salmonella enterica subsp. enterica serovar Typhimurium: D-galactose -> D-tagatose [Kim 2004]
Substrates and products in Salmonella enterica subsp. enterica serovar Typhimurium: L-arabinose -> L-ribulose [Lin 1985]
Metals and ions in Salmonella enterica subsp. enterica serovar Typhimurium: Ca2+ (serves as catalyst) [Kim 2004]
Subunits in Salmonella enterica subsp. enterica serovar Typhimurium: x * 55814, calculation from nucleotide sequence [Lin 1985]
Molecular weight in Salmonella enterica subsp. enterica serovar Typhimurium: 55814 Da (x * 55814, calculation from nucleotide sequence) [Lin 1985]
pH optimum in Salmonella enterica subsp. enterica serovar Typhimurium: 7.5-8.5 [Kim 2004]
Application in Salmonella enterica subsp. enterica serovar Typhimurium: additionally, tagatose can potentially be used as a prescription drug additive to mask unpleasant tastes, and as a sweetener in toothpaste, mouthwash, and cosmetics such as flavoured lipstick [Kim 2004]; nutrition (there has been industrial interest in the end product D-tagatose as a low-calorie sugar-substituting sweetener) [Kim 2004]
Names used in Salmonella enterica subsp. enterica serovar Typhimurium: AI [Kim 2004]; L-arabinose isomerase [Kim 2004]

Protein in Klebsiella aerogenes: studied in [LeBlanc 1973, Kim 2004]
Natural substrates and products in Klebsiella aerogenes: L-Arabinose -> ? [LeBlanc 1973]; D-galactose -> D-tagatose [Kim 2004]
Substrates and products in Klebsiella aerogenes: L-arabinose -> L-ribulose [LeBlanc 1973]
Metals and ions in Klebsiella aerogenes: Ca2+ (serves as catalyst) [Kim 2004]; Mn2+ (activates the enzyme) [Kim 2004]
pH optimum in Klebsiella aerogenes: 7.5-8.5 [Kim 2004]
Application in Klebsiella aerogenes: additionally, tagatose can potentially be used as a prescription drug additive to mask unpleasant tastes, and as a sweetener in toothpaste, mouthwash, and cosmetics such as flavoured lipstick [Kim 2004]; nutrition (there has been industrial interest in the end product D-tagatose as a low-calorie sugar-substituting sweetener) [Kim 2004]
Names used in Klebsiella aerogenes: AI [Kim 2004]; L-arabinose isomerase [Kim 2004]

Protein in Streptomyces sp.: studied in [Yamanka 1973]
Substrates and products in Streptomyces sp.: L-arabinose -> L-ribulose [Yamanka 1973]
Metals and ions in Streptomyces sp.: Co2+ (restores activity after dialysis against EDTA) [Yamanka 1973]; Mn2+ (restores activity after dialysis against EDTA) [Yamanka 1973]
Inhibitors (-) in Streptomyces sp.: L-arabitol [Yamanka 1973]; ribitol [Yamanka 1973]; xylitol [Yamanka 1973]
KM in Streptomyces sp.: 40 mM for L-arabinose [Yamanka 1973]
pH optimum in Streptomyces sp.: 7-7.5 [Yamanka 1973]
pH stability in Streptomyces sp.: 9-10 (50°C, 10 min, most stable within this range) [Yamanka 1973]
Thermal stability in Streptomyces sp.: 50 °C (pH 9.0-10.0, 10 min, stable) [Yamanka 1973]

Protein in Clostridium acetobutylicum: araA2 (Q97JE0), araA1 (Q97JE4) [Kim 2004]
Natural substrates and products in Clostridium acetobutylicum: D-galactose -> D-tagatose [Kim 2004]
Metals and ions in Clostridium acetobutylicum: Ca2+ (serves as catalyst) [Kim 2004]
pH optimum in Clostridium acetobutylicum: 7.5-8.5 [Kim 2004]
pH range in Clostridium acetobutylicum: 7.5-8.5 [Kim 2004]
Application in Clostridium acetobutylicum: additionally, tagatose can potentially be used as a prescription drug additive to mask unpleasant tastes, and as a sweetener in toothpaste, mouthwash, and cosmetics such as flavoured lipstick [Kim 2004]; nutrition (there has been industrial interest in the end product D-tagatose as a low-calorie sugar-substituting sweetener) [Kim 2004]
Names used in Clostridium acetobutylicum: AI [Kim 2004]; L-arabinose isomerase 1 [Kim 2004]; L-arabinose isomerase 2 [Kim 2004]

Protein in Acinetobacter sp.: L-RI (Q93UQ5) [Helanto 2009]
Substrates and products in Acinetobacter sp.: L-arabinose <=> L-ribulose [Helanto 2009]
Specific activity in Acinetobacter sp.: 0.103 µmol/min/mg (activity determined from the cell extracts of Escherichia coli UP1110 3 h after the onset of IPTG induction) [Helanto 2009]; 0.183 µmol/min/mg (activity determined from the cell extracts of Lactobacillus plantarum BPT232 1h after the induction with the peptide SPPIP) [Helanto 2009]
pH optimum in Acinetobacter sp.: 9 (activity assay) [Helanto 2009]
Temperature optimum in Acinetobacter sp.: 30 °C (activity assay) [Helanto 2009]
Cloning in Acinetobacter sp.: into the pTrcHis 2B expression vector for transformation of Escherichia coli cells, and into the pSIP401 expression vector for transformation of Lactobacillus plantarum cells [Helanto 2009]
Application in Acinetobacter sp.: industry (a novel way of producing L-ribose from the readily available raw material L-arabinose is described) [Helanto 2009]
Names used in Acinetobacter sp.: L-arabinose isomerase [Helanto 2009]

Protein in Bacteroides thetaiotaomicron: araA (Q8AAW1) [Kim 2004]
Natural substrates and products in Bacteroides thetaiotaomicron: D-galactose -> D-tagatose [Kim 2004]
Metals and ions in Bacteroides thetaiotaomicron: Ca2+ (serves as catalyst) [Kim 2004]
pH optimum in Bacteroides thetaiotaomicron: 7.5-8.5 [Kim 2004]
Application in Bacteroides thetaiotaomicron: additionally, tagatose can potentially be used as a prescription drug additive to mask unpleasant tastes, and as a sweetener in toothpaste, mouthwash, and cosmetics such as flavoured lipstick [Kim 2004]; nutrition (there has been industrial interest in the end product D-tagatose as a low-calorie sugar-substituting sweetener) [Kim 2004]
Names used in Bacteroides thetaiotaomicron: AI [Kim 2004]; L-arabinose isomerase [Kim 2004]

Protein in Oceanobacillus iheyensis: araA (Q8EMP4) [Kim 2004]
Natural substrates and products in Oceanobacillus iheyensis: D-galactose -> D-tagatose [Kim 2004]
Metals and ions in Oceanobacillus iheyensis: Ca2+ (serves as catalyst) [Kim 2004]
pH optimum in Oceanobacillus iheyensis: 7.5-8.5 [Kim 2004]
Application in Oceanobacillus iheyensis: additionally, tagatose can potentially be used as a prescription drug additive to mask unpleasant tastes, and as a sweetener in toothpaste, mouthwash, and cosmetics such as flavoured lipstick [Kim 2004]; nutrition (there has been industrial interest in the end product D-tagatose as a low-calorie sugar-substituting sweetener) [Kim 2004]
Names used in Oceanobacillus iheyensis: AI [Kim 2004]; L-arabinose isomerase [Kim 2004]

Protein in Salmonella enterica subsp. enterica serovar Typhi: araA (P58539) [Kim 2004]
Natural substrates and products in Salmonella enterica subsp. enterica serovar Typhi: D-galactose -> D-tagatose [Kim 2004]
Metals and ions in Salmonella enterica subsp. enterica serovar Typhi: Ca2+ (serves as catalyst) [Kim 2004]
pH optimum in Salmonella enterica subsp. enterica serovar Typhi: 7.5-8.5 [Kim 2004]
Application in Salmonella enterica subsp. enterica serovar Typhi: additionally, tagatose can potentially be used as a prescription drug additive to mask unpleasant tastes, and as a sweetener in toothpaste, mouthwash, and cosmetics such as flavoured lipstick [Kim 2004]; nutrition (there has been industrial interest in the end product D-tagatose as a low-calorie sugar-substituting sweetener) [Kim 2004]
Names used in Salmonella enterica subsp. enterica serovar Typhi: AI [Kim 2004]; L-arabinose isomerase [Kim 2004]

Protein in Shigella flexneri: araA (Q7UDT4) [Kim 2004]
Natural substrates and products in Shigella flexneri: D-galactose -> D-tagatose [Kim 2004]
Metals and ions in Shigella flexneri: Ca2+ (serves as catalyst) [Kim 2004]
pH optimum in Shigella flexneri: 7.5-8.5 [Kim 2004]
Application in Shigella flexneri: additionally, tagatose can potentially be used as a prescription drug additive to mask unpleasant tastes, and as a sweetener in toothpaste, mouthwash, and cosmetics such as flavoured lipstick [Kim 2004]; nutrition (there has been industrial interest in the end product D-tagatose as a low-calorie sugar-substituting sweetener) [Kim 2004]
Names used in Shigella flexneri: AI [Kim 2004]; L-arabinose isomerase [Kim 2004]

Protein in Thermus sp. / Vibrio parahaemolyticus: studied in [Kim 2004]
Natural substrates and products in Thermus sp. / Vibrio parahaemolyticus: D-galactose -> D-tagatose [Kim 2004]
Metals and ions in Thermus sp. / Vibrio parahaemolyticus: Ca2+ (serves as catalyst) [Kim 2004]
pH optimum in Thermus sp. / Vibrio parahaemolyticus: 7.5-8.5 [Kim 2004]
Application in Thermus sp. / Vibrio parahaemolyticus: additionally, tagatose can potentially be used as a prescription drug additive to mask unpleasant tastes, and as a sweetener in toothpaste, mouthwash, and cosmetics such as flavoured lipstick [Kim 2004]; nutrition (there has been industrial interest in the end product D-tagatose as a low-calorie sugar-substituting sweetener) [Kim 2004]
Names used in Thermus sp. / Vibrio parahaemolyticus: AI [Kim 2004]; L-arabinose isomerase [Kim 2004]

Protein in Yersinia pestis: araA (P58540) [Kim 2004]
Natural substrates and products in Yersinia pestis: D-galactose -> D-tagatose [Kim 2004]
Metals and ions in Yersinia pestis: Ca2+ (serves as catalyst) [Kim 2004]
pH optimum in Yersinia pestis: 7.5-8.5 [Kim 2004]
Application in Yersinia pestis: additionally, tagatose can potentially be used as a prescription drug additive to mask unpleasant tastes, and as a sweetener in toothpaste, mouthwash, and cosmetics such as flavoured lipstick [Kim 2004]; nutrition (there has been industrial interest in the end product D-tagatose as a low-calorie sugar-substituting sweetener) [Kim 2004]
Names used in Yersinia pestis: AI [Kim 2004]; L-arabinose isomerase [Kim 2004]

Protein in Escherichia coli K-12: gene araA [Sakakibara 2009]
Natural substrates and products in Escherichia coli K-12: L-arabinose -> L-ribulose [Sakakibara 2009]
Metals and ions in Escherichia coli K-12: Mn2+ (required) [Sakakibara 2009]
Expression in Escherichia coli K-12: production of xylitol from L-arabinose by metabolically engineered Escherichia coli enzyme expressing three enzymes in strain ZUC99: L-arabinose isomerase, which converts L-arabinose to L-ribulose, D-psicose 3-epimerase, which converts L-ribulose to L-xylulose, and L-xylulose reductase, which converts L-xylulose to xylitol, method optimization, overview [Sakakibara 2009]
pH optimum in Escherichia coli K-12: 7.5 (assay at) [Sakakibara 2009]
Temperature optimum in Escherichia coli K-12: 30 °C (assay at) [Sakakibara 2009]
Cloning in Escherichia coli K-12: enzyme coexpression in Escherichia coli strain ZUC99 with D-psicose 3-epimerase and L-xylulose reductase, leading to production of L-xylitol, under control of the araBAD promoter [Sakakibara 2009]
Names used in Escherichia coli K-12: AraA [Sakakibara 2009]

Protein in Alicyclobacillus sp.: studied in [Lee 2012]
Natural substrates and products in Alicyclobacillus sp.: L-arabinose -> L-ribulose [Lee 2012]
Variants in Alicyclobacillus sp.: R200E (the mutant has the pH optimum of stability shifted downward from basic to acidic pH) [Lee 2012]; R216E (the mutant has the pH optimum of stability shifted downward from basic to acidic pH) [Lee 2012]; R31E (the mutant has the pH optimum of stability shifted downward from basic to acidic pH) [Lee 2012]; R48E (the mutant has the pH optimum of stability shifted downward from basic to acidic pH) [Lee 2012]
pH optimum in Alicyclobacillus sp.: 8.5 [Lee 2012]
pH stability in Alicyclobacillus sp.: 5-9 (the wild type enzyme shows half-lifes of activity of 6.9, 201 and 334 h at pH 5.0, 7.0, and 9.0, respectively) [Lee 2012]

Protein in Bacillus subtilis 168: araA (C7F8M0) (gene araA) [Kim 2010a]
Natural substrates and products in Bacillus subtilis 168: L-arabinose <=> L-ribulose (L-arabinose isomerase is an intracellular enzyme that catalyzes the reversible isomerization of Larabinose to L-ribulose, a component of the pentose phosphate or the phosphoketolase pathways) [Kim 2010a]; L-arabinose <=> L-ribulose (L-arabinose isomerase is an intracellular enzyme that catalyzes the reversible isomerization of L-arabinose to L-ribulose, a component of the pentose phosphate or the phosphoketolase pathways) [Kim 2010a]; L-ribulose <=> L-arabinose (L-arabinose isomerase is an intracellular enzyme that catalyzes the reversible isomerization of L-arabinose to L-ribulose, a component of the pentose phosphate or the phosphoketolase pathways) [Kim 2010a]
Substrates and products in Bacillus subtilis 168: L-arabinose <=> L-ribulose (the enzyme shows high substrate specificity) [Kim 2010a]; no activity with L-ribose, L-xylose, D-galactose, D-mannose, and D-xylose. Wild-type and mutant enzymes, homology modeling and substrate docking analysis, overview [Kim 2010a]

Protein in Limosilactobacillus fermentum CGMCC2921: araA (D9ILD9) [Xu 2011, Xu 2014, Xu 2015, Xu 2016a]
Natural substrates and products in Limosilactobacillus fermentum CGMCC2921: L-arabinose -> L-ribulose [Xu 2014]
Substrates and products in Limosilactobacillus fermentum CGMCC2921: D-galactose -> D-tagatose (100% activity, conversion rate of 55% with 1mM Mn2+ after 12 h at 65°C) [Xu 2011]; L-arabinose <=> L-ribulose (high preference for L-arabinose (220% compared to D-galactose)) [Xu 2011]; D-xylose (2.7%), D-mannose (2.5%), L-xylose (1.9%), D-glucose (1.7%), and L-ribose (0.7%) do not serve as substrates in the presence of Mn2+ or Co2+ [Xu 2011]; D-galactose -> D-tagatose (product: 39% conversion after 48 h at pH 6.0 and 65°C) [Xu 2014]

Protein in Thermoanaerobacterium saccharolyticum NTOU1: K7SW59 [Hung 2014]
Natural substrates and products in Thermoanaerobacterium saccharolyticum NTOU1: L-arabinose <=> L-ribulose (244% activity compared to D-galactose) [Hung 2014]
Substrates and products in Thermoanaerobacterium saccharolyticum NTOU1: D-Allose -> ? (9% activity compared to D-galactose) [Hung 2014]; D-Ribose -> ? (7% activity compared to D-galactose) [Hung 2014]; D-Xylose -> ? (14% activity compared to D-galactose) [Hung 2014]; no activity with D-glucose, D-mannose, and L-fucose [Hung 2014]

Protein in Pediococcus pentosaceus PC-5: G1JRK8 [Men 2014]
Substrates and products in Pediococcus pentosaceus PC-5: D-Allose -> ? (about 10% activity compared to D-galactose) [Men 2014]; D-galactose -> D-tagatose (100% activity; product: conversion of 52% after 24 h at 50°C) [Men 2014]; D-glucose -> ? (less than 40% activity compared to D-galactose) [Men 2014]; D-Xylose -> ? (about 70% activity compared to D-galactose) [Men 2014]; no activity with L-arabinose [Men 2014]

Protein in Lentilactobacillus parabuchneri CICC 6004: araA (A0A1X1FEU0) [Yuan 2021]
Natural substrates and products in Lentilactobacillus parabuchneri CICC 6004: D-galactose <=> D-tagatose [Yuan 2021]; L-arabinose <=> L-ribulose [Yuan 2021]
Substrates and products in Lentilactobacillus parabuchneri CICC 6004: D-galactose <=> D-tagatose (85% activity compared to L-arabinose) [Yuan 2021]; D-Mannose <=> D-Fructose (70% activity compared to L-arabinose) [Yuan 2021]; L-arabinose <=> L-ribulose (best substrate) [Yuan 2021]

Protein in Escherichia coli B/r: studied in [Pauley 1972, Patrick 1975]
Substrates and products in Escherichia coli B/r: L-arabinose -> L-ribulose [Pauley 1972, Patrick 1975]; D-Fucose -> ? (slightly less than 10% of the activity on L-arabinose) [Patrick 1975]; D-Xylose -> ? (slightly less than 10% of the activity on L-arabinose) [Patrick 1975]; L-Fucose -> ? (slightly less than 10% of the activity on L-arabinose) [Patrick 1975]

Protein in Geobacillus stearothermophilus US100: studied in [Rhimi 2006, Rhimi 2011]; araA (Q9S467) [Rhimi 2009]
Natural substrates and products in Geobacillus stearothermophilus US100: D-galactose -> D-tagatose [Rhimi 2006]; L-arabinose -> L-ribulose [Rhimi 2006, Rhimi 2009]
Substrates and products in Geobacillus stearothermophilus US100: D-galactose -> D-tagatose [Rhimi 2009, Rhimi 2011]

Protein in Anoxybacillus flavithermus TC-06: araA (F6KRI7) [Li 2011]
Substrates and products in Anoxybacillus flavithermus TC-06: D-galactose -> D-tagatose (the enzyme has high preference for D-galactose (100% activity)) [Li 2011]; D-Xylose -> ? (32.3% activity compared to D-galactose) [Li 2011]; L-arabinose -> L-ribulose (40% activity compared to D-galactose) [Li 2011]; D-glucose and D-allose do not serve as substrate [Li 2011]

Protein in Enterococcus faecium DBFIQ E36: studied in [Torres 2014]; A0A1L2F0V9 [de Sousa 2017]
Natural substrates and products in Enterococcus faecium DBFIQ E36: L-arabinose -> L-ribulose [Torres 2014]
Substrates and products in Enterococcus faecium DBFIQ E36: D-galactose -> D-tagatose [Torres 2014, de Sousa 2017]; L-arabinose -> L-ribulose [de Sousa 2017]

Protein in Bifidobacterium adolescentis CICC 6178: A0A809K3H9 [Zhang 2020]
Natural substrates and products in Bifidobacterium adolescentis CICC 6178: beta-L-arabinopyranose <=> L-ribulose [Zhang 2020]
Substrates and products in Bifidobacterium adolescentis CICC 6178: D-galactose <=> D-tagatose [Zhang 2020]; L-arabinose <=> L-ribulose [Zhang 2020]

Protein in Thermotoga neapolitana 5068: 5068 [Kim 2002]
Substrates and products in Thermotoga neapolitana 5068: D-galactose <=> D-tagatose (the conversion equilibrium shifts to more ketone sugar from aldose sugar as the isomerization reaction temperature raises. 68% conversion of D-galactose to D-tagatose at 80°C) [Kim 2002]; L-arabinose -> L-ribulose [Kim 2002]

Protein in Lactiplantibacillus plantarum NC8: araA (A9J246) (NC8) [Chouayekh 2007]
Substrates and products in Lactiplantibacillus plantarum NC8: D-galactose -> D-tagatose [Chouayekh 2007]; L-arabinose -> L-ribulose [Chouayekh 2007]

Protein in Geobacillus stearothermophilus KCCM12265: araA (Q9S467) [Kim 2006]
Substrates and products in Geobacillus stearothermophilus KCCM12265: D-galactose -> D-tagatose [Kim 2006]; L-arabinose -> L-ribulose (other aldoses like D-fucose, D-ribose, D-allose, D-mannose and D-xylose are poor substrates for the wild type and the mutated enzymes) [Kim 2006]

Protein in Latilactobacillus sakei 23K: studied in [Rhimi 2010]
Substrates and products in Latilactobacillus sakei 23K: D-galactose -> D-tagatose (36% conversion after 7 h at 40°C) [Rhimi 2010]; L-arabinose -> L-ribulose [Rhimi 2010]

Protein in Geobacillus stearothermophilus IAM 11001: studied in [Cheng 2010b]
Substrates and products in Geobacillus stearothermophilus IAM 11001: D-galactose -> D-tagatose (the bioconversion yield of D-galactose to D-tagatose by the purified enzyme after 12 h at 65°C reaches 36%) [Cheng 2010b]; L-arabinose -> L-ribulose [Cheng 2010b]

Protein in Bifidobacterium longum NRRL B-41409: AraA (I3ZR32) [Salonen 2012]
Natural substrates and products in Bifidobacterium longum NRRL B-41409: L-arabinose -> L-ribulose (product: 11% yield after 2 h of incubation at 35°C) [Salonen 2012]
Substrates and products in Bifidobacterium longum NRRL B-41409: D-galactose -> D-tagatose (product: 36% yield after 6 days of incubation at 35°C) [Salonen 2012]

Protein in Parageobacillus thermoglucosidasius KCTC 1828: Q6VAK6 [Seo 2013]
Natural substrates and products in Parageobacillus thermoglucosidasius KCTC 1828: L-arabinose -> L-ribulose [Seo 2013]
Substrates and products in Parageobacillus thermoglucosidasius KCTC 1828: D-galactose -> D-tagatose (product: 45.6% conversion at 40°C) [Seo 2013]

Protein in Arthrobacter sp. 22c: H6UGW9 [Wanarska 2012]
Natural substrates and products in Arthrobacter sp. 22c: L-arabinose -> L-ribulose [Wanarska 2012]
Substrates and products in Arthrobacter sp. 22c: D-galactose -> D-tagatose (product: 30% yield after 36 h at 50°C) [Wanarska 2012]

Protein in Alicyclobacillus hesperidum URH17-3-68: J9E728 [Fan 2015]
Substrates and products in Alicyclobacillus hesperidum URH17-3-68: D-galactose -> D-tagatose [Fan 2015]; L-arabinose -> L-ribulose [Fan 2015]

References:
[LeBlanc 1973] LeBlanc, D.J.; Mortlock, R.P. Regulation of the L-arabinose catabolic pathway in Aerobacter aerogenes (1973), Arch. Biochem. Biophys., 156, 390-396.
[Pauley 1972] Pauley, J.; Power, J.; Irr, J. L-Arabinose isomerase formation in a conditional mutant of gene araA of Escherichia coli B/r (1972), J. Bacteriol., 112, 1247-1253.
[Yamanka 1973] Yamanka, K.; Izumori, K. Purification and properties of L-arabinose isomerase from Streptomyces sp. (1973), Agric. Biol. Chem., 37, 521-526.
[Patrick 1975] Patrick, J.; Lee, N. L-Arabinose isomerase (1975), Methods Enzymol., 41B, 453-458.
[Izumori 1978] Izumori, K.; Ueda, Y.; Yamanaka, K. Pentose metabolism in Mycobacterium smegmatis: comparison of L-arabinose isomerase induced by L-arabinose and D-galactose (1978), J. Bacteriol., 133, 413-414.
[Lin 1985] Lin, H.C.; Lei, S.P.; Wilcox, G. The araBAD operon of Salmonella typhimurium LT2. II. Nucleotide sequence of araA and primary structure of its product, L-arabinose isomerase (1985), Gene, 34, 123-128.
[Kim 2002] Kim, B.C.; Lee, Y.H.; Lee, H.S.; Lee, D.W.; Choe, E.A.; Pyun, Y.R. Cloning, expression and characterization of L-arabinose isomerase from Thermotoga neapolitana: bioconversion of D-galactose to D-tagatose using the enzyme (2002), FEMS Microbiol. Lett., 212, 121-126.
[Kim 2004] Kim, P. Current studies on biological tagatose production using L-arabinose isomerase: a review and future perspective (2004), Appl. Microbiol. Biotechnol., 65, 243-249.
[Rhimi 2006] Rhimi, M.; Bejar, S. Cloning, purification and biochemical characterization of metallic-ions independent and thermoactive l-arabinose isomerase from the Bacillus stearothermophilus US100 strain (2006), Biochim. Biophys. Acta, 1760, 191-199.
[Chouayekh 2007] Chouayekh, H.; Bejar, W.; Rhimi, M.; Jelleli, K.; Mseddi, M.; Bejar, S. Characterization of an l-arabinose isomerase from the Lactobacillus plantarum NC8 strain showing pronounced stability at acidic pH (2007), FEMS Microbiol. Lett., 277, 260-267.
[Kim 2006] Kim, H.J.; Kim, J.H.; Oh, H.J.; Oh, D.K. Characterization of a mutated Geobacillus stearothermophilus L-arabinose isomerase that increases the production rate of D-tagatose (2006), J. Appl. Microbiol., 101, 213-221.
[Helanto 2009] Helanto, M.; Kiviharju, K.; Granstroem, T.; Leisola, M.; Nyyssoelae, A. Biotechnological production of L-ribose from L-arabinose (2009), Appl. Microbiol. Biotechnol., 83, 77-83.
[Kim 2010a] Kim, J.H.; Prabhu, P.; Jeya, M.; Tiwari, M.K.; Moon, H.J.; Singh, R.K.; Lee, J.K. Characterization of an L-arabinose isomerase from Bacillus subtilis (2010), Appl. Microbiol. Biotechnol., 85, 1839-1847.
[Rhimi 2009] Rhimi, M.; Aghajari, N.; Juy, M.; Chouayekh, H.; Maguin, E.; Haser, R.; Bejar, S. Rational design of Bacillus stearothermophilus US100 L-arabinose isomerase: potential applications for D-tagatose production (2009), Biochimie, 91, 650-653.
[Sakakibara 2009] Sakakibara, Y.; Saha, B.C.; Taylor, P. Microbial production of xylitol from L-arabinose by metabolically engineered Escherichia coli (2009), J. Biosci. Bioeng., 107, 506-511.
[Rhimi 2010] Rhimi, M.; Ilhammami, R.; Bajic, G.; Boudebbouze, S.; Maguin, E.; Haser, R.; Aghajari, N. The acid tolerant L-arabinose isomerase from the food grade Lactobacillus sakei 23K is an attractive D-tagatose producer (2010), Biores. Technol., 101, 9171-9177.
[Rhimi 2011] Rhimi, M.; Chouayekh, H.; Gouillouard, I.; Maguin, E.; Bejar, S. Production of D-tagatose, a low caloric sweetener during milk fermentation using L-arabinose isomerase (2011), Biores. Technol., 102, 3309-3315.
[Li 2011] Li, Y.; Zhu, Y.; Liu, A.; Sun, Y. Identification and characterization of a novel L-arabinose isomerase from Anoxybacillus flavithermus useful in D-tagatose production (2011), Extremophiles, 15, 441-450.
[Xu 2011] Xu, Z.; Qing, Y.; Li, S.; Feng, X.; Xu, H.; Ouyang, P. A novel L-arabinose isomerase from Lactobacillus fermentum CGMCC2921 for D-tagatose production: Gene cloning, purification and characterization (2011), J. Mol. Catal. B, 70, 1-7.
[Cheng 2010b] Cheng, L.; Mu, W.; Jiang, B. Thermostable L-arabinose isomerase from Bacillus stearothermophilus IAM 11001 for D-tagatose production: gene cloning, purification and characterisation (2010), J. Sci. Food Agric., 90, 1327-1333.
[Salonen 2012] Salonen, N.; Nyyssoelae, A.; Salonen, K.; Turunen, O. Bifidobacterium longum L-arabinose isomerase - overexpression in Lactococcus lactis, purification, and characterization (2012), Appl. Biochem. Biotechnol., 168, 392-405.
[Lee 2012] Lee, S.J.; Lee, S.J.; Lee, Y.J.; Kim, S.B.; Kim, S.K.; Lee, D.W. Homologous alkalophilic and acidophilic L-arabinose isomerases reveal region-specific contributions to the pH dependence of activity and stability (2012), Appl. Environ. Microbiol., 78, 8813-8816.
[Xu 2014] Xu, Z.; Li, S.; Feng, X.; Zhan, Y.; Xu, H. Function of aspartic acid residues in optimum pH control of L-arabinose isomerase from Lactobacillus fermentum (2014), Appl. Microbiol. Biotechnol., 98, 3987-3996.
[Hung 2014] Hung, X.; Tseng, W.; Liu, S.; Tzou, W.; Fang, T. Characterization of a thermophilic L-arabinose isomerase from Thermoanaerobacterium saccharolyticum NTOU1 (2014), Biochem. Eng. J., 83, 121-128.
[Seo 2013] Seo, M.J. Characterization of an L-arabinose isomerase from Bacillus thermoglucosidasius for D-tagatose production (2013), Biosci. Biotechnol. Biochem., 77, 385-388.
[Torres 2014] Torres, P.; Manzo, R.; Rubiolo, A.; Batista-Viera, F.; Mammarella, E. Purification of an L-arabinose isomerase from Enterococcus faecium DBFIQ E36 employing a biospecific affinity strategy (2014), J. Mol. Catal. B, 102, 99-105.
[Wanarska 2012] Wanarska, M.; Kur, J. A method for the production of D-tagatose using a recombinant Pichia pastoris strain secreting beta-D-galactosidase from Arthrobacter chlorophenolicus and a recombinant L-arabinose isomerase from Arthrobacter sp. 22c (2012), Microb. Cell Fact., 11, 113.
[Men 2014] Men, Y.; Zhu, Y.; Zhang, L.; Kang, Z.; Izumori, K.; Sun, Y.; Ma, Y. Enzymatic conversion of D-galactose to D-tagatose: cloning, overexpression and characterization of L-arabinose isomerase from Pediococcus pentosaceus PC-5 (2014), Microbiol. Res., 169, 171-178.
[Xu 2015] Xu, Z.; Li, S.; Liang, J.; Feng, X.; Xu, H. Protein purification, crystallization and preliminary X-ray diffraction analysis of L-arabinose isomerase from Lactobacillus fermentum CGMCC2921 (2015), Acta Crystallogr. Sect. F, 71, 28-33 .
[Fan 2015] Fan, C.; Xu, W.; Zhang, T.; Zhou, L.; Jiang, B.; Mu, W. Engineering of Alicyclobacillus hesperidum L-arabinose isomerase for improved catalytic activity and reduced pH optimum using random and site-directed mutagenesis (2015), Appl. Biochem. Biotechnol., 177, 1480-1492 .
[Xu 2016a] Xu, Z.; Xu, Z.; Tang, B.; Li, S.; Gao, J.; Chi, B.; Xu, H. Construction and co-expression of polycistronic plasmids encoding thermophilic L-arabinose isomerase and hyperthermophilic beta-galactosidase for single-step production of D-tagatose (2016), Biochem. Eng. J., 109, 28-34 .
[Xu 2016b] Xu, W.; Fan, C.; Zhang, T.; Jiang, B.; Mu, W. Cloning, expression, and characterization of a novel L-arabinose isomerase from the psychrotolerant bacterium Pseudoalteromonas haloplanktis (2016), Mol. Biotechnol., 58, 695-706 .
[de Sousa 2017] de Sousa, M.; Manzo, R.M.; Garcia, J.L.; Mammarella, E.J.; Goncalves, L.R.B.; Pessela, B.C. Engineering the L-arabinose isomerase from Enterococcus faecium for D-tagatose synthesis (2017), Molecules, 22, 2164 .
[Nguyen 2018] Nguyen, T.; Hong, M.; Chang, P.; Lee, B.; Yoo, S. Biochemical properties of L-arabinose isomerase from Clostridium hylemonae to produce D-tagatose as a functional sweetener (2018), PLoS ONE, 13, e0196099 .
[Yuan 2021] Yuan, J.; Ravikumar, Y.; Zhang, G.; Yun, J.; Zhang, Y.; Zabed, H.; Qi, X. L-arabinose isomerase from Lactobacillus parabuchneri and its whole cell biocatalytic application in D-tagatose biosynthesis from D-galactose (2021), Food Biosci., 41, 101034.
[Zhang 2020] Zhang, G.; An, Y.; Parvez, A.; Zabed, H.M.; Yun, J.; Qi, X. Exploring a highly D-galactose specific L-arabinose isomerase from Bifidobacterium adolescentis for D-tagatose production (2020), Front. Bioeng. Biotechnol., 8, 377.